MNXR193090: reaction in the MetaNetX namespace

Reaction: (+)-pisiferal + a reduced flavin + O2 = pisiferate + an oxidized flavin + H2O
Not balanced or not checked.
Compounds:
- (+)-pisiferal (MNXM100789; chebi:70573), C20H28O2, charge 0, SMILES CC(C)C1=CC2=C(C=C1O)[C@@]1(C=O)CCCC(C)(C)[C@@H]1CC2
- a reduced flavin (MNXM728238; chebi:62787), C12H11N4O2*, charge 0, SMILES [*]N1C2=CC(C)=C(C)C=C2NC2=C1NC(=O)NC2=O
- O2 (MNXM735438; chebi:15379), O2, charge 0, SMILES O=O
- pisiferate (MNXM100790; chebi:167487), C20H27O3, charge -1, SMILES CC(C)C1=CC2=C(C=C1O)[C@@]1(C(=O)[O-])CCCC(C)(C)[C@@H]1CC2
- an oxidized flavin (MNXM729100; chebi:60531), C12H8N4O2*, charge -1, SMILES [*]N1C2=CC(C)=C(C)C=C2N=C2C(=O)[N-]C(=O)N=C21
- H2O (WATER; mnx:WATER), H2O, charge 0, SMILES [H]O[H]

The same reaction in each source database:
- MetaCyc RXN-21388: 20-oxoferruginol + a reduced [NADPH-hemoprotein reductase] + dioxygen => 11-hydroxyabieta-8,11,13-trien-20-oate + an oxidized [NADPH-hemoprotein reductase] + H2O + H+
